A biochemical reaction

Equation:
Dodecanoic acid + [Reduced NADPH---hemoprotein reductase] + Oxygen <=> 7-Hydroxydodecanoate + [Oxidized NADPH---hemoprotein reductase] + H2O

Compounds:
- H2O (C00001, H2O)
- Oxygen (C00007, O2)
- Dodecanoic acid (C02679, C12H24O2)
- [Reduced NADPH---hemoprotein reductase] (C03024)
- [Oxidized NADPH---hemoprotein reductase] (C03161)
- 7-Hydroxydodecanoate (C21080)

Substrate-product pairs:
- Dodecanoic acid / 7-Hydroxydodecanoate (RC00709)

This reaction is dodecanoate,[reduced NADPH---hemoprotein reductase]:oxygen oxidoreductase (7-hydroxylating).
KEGG reaction R11054

Enzymes:
- laurate 7-monooxygenase (EC 1.14.14.130)
- (EC 1.14.13.206)

Cross-references:
- RHEA: 45087
